Pathway: 1-deoxy-D-xylulose 5-phosphate biosynthesis
Organism: Magnetococcus marinus (strain ATCC BAA-1437 / JCM 17883 / MC-1)

Class: Metabolic intermediate biosynthesis

Sub-pathway: 1-deoxy-D-xylulose 5-phosphate from D-glyceraldehyde 3-phosphate and pyruvate
Step 1 of 1: 1-deoxy-D-xylulose-5-phosphate synthase, gene dxs (Mmc1_1048), UniProt A0L6H3, EC 2.2.1.7
  D-glyceraldehyde 3-phosphate + pyruvate + H(+) = 1-deoxy-D-xylulose 5-phosphate + CO2 [RHEA:12605]
  Cofactors: Mg(2+), thiamine diphosphate
  Function: Catalyzes the acyloin condensation reaction between C atoms 2 and 3 of pyruvate and glyceraldehyde 3-phosphate to yield 1-deoxy-D-xylulose-5-phosphate (DXP).
  Evidence for the pathway: by sequence model
